Candidate Homo sapiens genes, from OCR of the figure and alias matching: CRX, TTN, SHH, PTCH1, SMO

Caption: Oxysterols bind to Smo and modulate Hh signalling across the cell membrane. (A) Cartoon representation of Smo (CRD in silver, LD in red, TMD including ECL3 in blue. (B) Molecular modeling analysis of human Smo with cholesterol bound to the CRD, based on the crystal structure in []. (C) Schematic representation of the Hh signalling pathway showing 7-oxosterols activating Smo.
Paper: Bile acid biosynthesis in Smith-Lemli-Opitz syndrome bypassing cholesterol: Potential importance of pathway intermediates. Jonas Abdel-Khalik, et al. J Steroid Biochem Mol Biol. 2021 Feb;206:105794. PMC7816163, F6
Pathway figure: Oxysterols bind to Smo and modulate Hh signalling across the cell membrane
